Map: Lysine degradation
KEGG network variation map nt06036, Homo sapiens
Category: Pathway view; Amino acid metabolism

## Members
- Lysine degradation 1 (N01685): Lys+NADPH -- AASS >> ALDH7A1 >> AADAT -> 2-OA
- NAD+ phosphorylation (N01724): NAD+ -- (NADK2,NADK) >> NADP+
- N01686: 
- Lysine degradation 3 (N01687): Glutaryl-CoA -- GCDH -> Crotonoyl-CoA
- NAD biosynthesis (N01723): Trp -- (TDO2,IDO1/2) >> AFMID -> Kyn -- KMO >> KYNU >> HAAO >> QPRT >> NMNAT >> NADSYN1 -> NAD+

## Cross-references
- PATH: hsa00310 hsa00760 hsa00380
- MD: hsa_M00032 hsa_M00912
